Regulation and metabolic functions of mTORC1 and mTORC2
Regulation and metabolic functions of mTORC1 and mTORC2. Angelia Szwed, et al. Physiol Rev. 2021 Jul 1;101(3):1371-1426. PMC8424549, F4

The pentose phosphate pathway (PPP) and nucleotide metabolism are modulated by mTORC1 and mTORC2. The PPP generates the reducing equivalent, NADPH, and ribose-5-phosphate, which serves as a backbone for the synthesis of purines and pyrimidines. mTORC1 and the mTORC2 substrate Akt have been linked to the regulation of the key enzymes involved in the PPP. mTORC1 also controls the key enzyme, CAD, involved in pyrimidine synthesis. Both mTORC1 and mTORC2 have been linked to the regulation of purine synthesis. See glossary for abbreviations.

Text mining of the figure suggests these Homo sapiens genes: MTHFD2, ATIC, IMPDH2, G6PD, RPIA, PRPS2, MYC, TKT, OMP, CAD
